Pathway: N(7)-methylguanine-tRNA biosynthesis
Organism: Cryptococcus deneoformans (strain B-3501A) (Cryptococcus neoformans var. neoformans serotype D)

Class: tRNA modification

Member: tRNA (guanine-N(7)-)-methyltransferase, gene TRM8 (CNBB5420), UniProt P0CS81, EC 2.1.1.33
  guanosine(46) in tRNA + S-adenosyl-L-methionine = N(7)-methylguanosine(46) in tRNA + S-adenosyl-L-homocysteine [RHEA:42708]
  Location: Nucleus
  Evidence for the pathway: by sequence model
Member: tRNA (guanine-N(7)-)-methyltransferase non-catalytic subunit TRM82, gene TRM82 (CNBG2390), UniProt P0CS53
  Location: Nucleus
  Function: Required for the formation of N(7)-methylguanine at position 46 (m7G46) in tRNA. In the complex, it is required to stabilize and induce conformational changes of the catalytic subunit.
  Evidence for the pathway: by sequence model
